A KEGG module

[Reaction steps]
Step 1: Acetyl-CoA + Oxaloacetate => Citrate. Citrate + CoA <=> Acetyl-CoA + H2O + Oxaloacetate (R00351, EC 2.3.3.1, 2.3.3.16, 2.3.3.3); catalysed by citrate synthase (CS, gltA, K01647), 2-methylcitrate synthase (prpC, K01659), citrate (Re)-synthase (K05942). Genes: human CS; budding yeast CIT2, CIT1, CIT3; Arabidopsis CSY3, ATCS, CSY1, CSY2, CSY5; E. coli gltA, prpC.
Step 2: Citrate => Isocitrate. Citrate <=> cis-Aconitate + H2O (R01325, EC 4.2.1.3); then Isocitrate <=> cis-Aconitate + H2O (R01900, EC 4.2.1.3); catalysed by aconitate hydratase (ACO, K01681), aconitate hydratase 2 / 2-methylisocitrate dehydratase (acnB, K01682), aconitate hydratase A / 2-methylisocitrate dehydratase (acnA, K27802). Genes: human ACO1, ACO2; budding yeast ACO1; Arabidopsis ACO3, ACO2, ACO1; E. coli acnB, acnA. Alternatively: Citrate <=> Isocitrate (R01324, EC 4.2.1.3); catalysed by aconitate hydratase (ACO, K01681), aconitate hydratase 2 / 2-methylisocitrate dehydratase (acnB, K01682), aconitate hydratase A / 2-methylisocitrate dehydratase (acnA, K27802). Genes: human ACO1, ACO2; budding yeast ACO1; Arabidopsis ACO3, ACO2, ACO1; E. coli acnB, acnA.
Step 3: Isocitrate => 2-Oxoglutarate. Isocitrate + NADP+ <=> Oxalosuccinate + NADPH + H+ (R01899, EC 1.1.1.42); then Oxalosuccinate <=> 2-Oxoglutarate + CO2 (R00268, EC 1.1.1.42); catalysed by isocitrate dehydrogenase (IDH1, IDH2, K00031). Genes: human IDH1, IDH2; budding yeast IDP1, IDP2, IDP3; Arabidopsis ICDH, cICDH, AT5G14590; E. coli icd. Alternatively: Isocitrate + NADP+ <=> 2-Oxoglutarate + CO2 + NADPH + H+ (R00267, EC 1.1.1.42); catalysed by isocitrate dehydrogenase (IDH1, IDH2, K00031). Genes: human IDH1, IDH2; budding yeast IDP1, IDP2, IDP3; Arabidopsis ICDH, cICDH, AT5G14590; E. coli icd. Alternatively: Isocitrate + NAD+ <=> 2-Oxoglutarate + CO2 + NADH + H+ (R00709, EC 1.1.1.286, 1.1.1.41); catalysed by isocitrate dehydrogenase (NAD+) (IDH3, K00030). Genes: human IDH3A, IDH3B, IDH3G; budding yeast IDH1, IDH2; Arabidopsis IDH-IV, IDH2, IDH-VI, IDH1, IDH-III, IDH-V.
Step 4: 2-Oxoglutarate + Enzyme N6-(lipoyl)lysine => [Dihydrolipoyllysine-residue succinyltransferase] S-succinyldihydrolipoyllysine. 2-Oxoglutarate + Thiamin diphosphate <=> 3-Carboxy-1-hydroxypropyl-ThPP + CO2 (R00621, EC 1.2.4.2); then 3-Carboxy-1-hydroxypropyl-ThPP + Enzyme N6-(lipoyl)lysine <=> [Dihydrolipoyllysine-residue succinyltransferase] S-succinyldihydrolipoyllysine + Thiamin diphosphate (R03316, EC 1.2.4.2); catalysed by 2-oxoglutarate dehydrogenase E1 component (OGDH, sucA, K00164), multifunctional 2-oxoglutarate metabolism enzyme (kgd, K01616). Genes: human OGDH, OGDHL; budding yeast KGD1; Arabidopsis AT3G55410, AT5G65750; E. coli sucA. Alternatively: 2-Oxoglutarate + Enzyme N6-(lipoyl)lysine <=> [Dihydrolipoyllysine-residue succinyltransferase] S-succinyldihydrolipoyllysine + CO2 (R01700, EC 1.2.4.2); catalysed by 2-oxoglutarate dehydrogenase E1 component (OGDH, sucA, K00164), multifunctional 2-oxoglutarate metabolism enzyme (kgd, K01616). Genes: human OGDH, OGDHL; budding yeast KGD1; Arabidopsis AT3G55410, AT5G65750; E. coli sucA.
Step 5: [Dihydrolipoyllysine-residue succinyltransferase] S-succinyldihydrolipoyllysine => Succinyl-CoA + Enzyme N6-(dihydrolipoyl)lysine. Succinyl-CoA + Enzyme N6-(dihydrolipoyl)lysine <=> CoA + [Dihydrolipoyllysine-residue succinyltransferase] S-succinyldihydrolipoyllysine (R02570, EC 2.3.1.61); catalysed by 2-oxoglutarate dehydrogenase E2 component (dihydrolipoamide succinyltransferase) (DLST, sucB, K00658), multifunctional 2-oxoglutarate metabolism enzyme (kgd, K01616). Genes: human DLST; budding yeast KGD2; Arabidopsis AT4G26910, AT5G55070; E. coli sucB.
Step 6: Enzyme N6-(dihydrolipoyl)lysine => Enzyme N6-(lipoyl)lysine. Enzyme N6-(dihydrolipoyl)lysine + NAD+ <=> Enzyme N6-(lipoyl)lysine + NADH + H+ (R07618, EC 1.8.1.4); catalysed by dihydrolipoyl dehydrogenase (DLD, lpd, K00382). Genes: human DLD; budding yeast LPD1; Arabidopsis mtLPD1, LPD1, mtLPD2, AT4G16155; E. coli lpd.
  Alternative to steps 4-5: 2-Oxoglutarate => Succinyl-CoA. 2 Reduced ferredoxin + Succinyl-CoA + CO2 + 2 H+ <=> 2 Oxidized ferredoxin + 2-Oxoglutarate + CoA (R01197, EC 1.2.7.11, 1.2.7.3); catalysed by 2-oxoglutarate/2-oxoacid ferredoxin oxidoreductase subunit alpha (korA, oorA, K00174), 2-oxoglutarate/2-oxoacid ferredoxin oxidoreductase subunit beta (korB, oorB, K00175), 2-oxoglutarate ferredoxin oxidoreductase subunit delta (korD, oorD, K00176), 2-oxoglutarate ferredoxin oxidoreductase subunit gamma (korC, oorC, K00177).
Step 7: Succinyl-CoA => Succinate. ATP + Succinate + CoA <=> ADP + Orthophosphate + Succinyl-CoA (R00405, EC 6.2.1.5); catalysed by succinyl-CoA synthetase alpha subunit (sucD, K01902), succinyl-CoA synthetase beta subunit (sucC, K01903). Genes: E. coli sucD, sucC. Alternatively: GTP + Succinate + CoA <=> GDP + Orthophosphate + Succinyl-CoA (R00432, EC 6.2.1.4); catalysed by succinyl-CoA synthetase alpha subunit (LSC1, K01899), succinyl-CoA synthetase beta subunit (LSC2, K01900). Genes: human SUCLG1, SUCLG2, SUCLA2; budding yeast LSC1, LSC2; Arabidopsis AT5G08300, AT5G23250, AT2G20420. Alternatively: ITP + Succinate + CoA <=> IDP + Orthophosphate + Succinyl-CoA (R00727, EC 6.2.1.4); catalysed by succinyl-CoA synthetase alpha subunit (LSC1, K01899), succinyl-CoA synthetase beta subunit (LSC2, K01900). Genes: human SUCLG1, SUCLG2, SUCLA2; budding yeast LSC1, LSC2; Arabidopsis AT5G08300, AT5G23250, AT2G20420. Alternatively: Succinyl-CoA + Acetate <=> Acetyl-CoA + Succinate (R10343, EC 2.8.3.18); catalysed by succinyl-CoA:acetate CoA-transferase (aarC, cat1, K18118).
Step 8: Succinate => Fumarate. Quinone + Succinate <=> Hydroquinone + Fumarate (R02164, EC 1.3.5.1); catalysed by succinate dehydrogenase (ubiquinone) flavoprotein subunit (SDHA, SDH1, K00234), succinate dehydrogenase (ubiquinone) iron-sulfur subunit (SDHB, SDH2, K00235), succinate dehydrogenase (ubiquinone) cytochrome b560 subunit (SDHC, SDH3, K00236), succinate dehydrogenase (ubiquinone) membrane anchor subunit (SDHD, SDH4, K00237), succinate dehydrogenase flavoprotein subunit (sdhA, frdA, K00239), succinate dehydrogenase iron-sulfur subunit (sdhB, frdB, K00240), succinate dehydrogenase cytochrome b subunit (sdhC, frdC, K00241), succinate dehydrogenase membrane anchor subunit (sdhD, frdD, K00242), succinate dehydrogenase flavoprotein subunit (frdA, K00244), succinate dehydrogenase iron-sulfur subunit (frdB, K00245), succinate dehydrogenase subunit C (frdC, K00246), succinate dehydrogenase subunit D (frdD, K00247), succinate dehydrogenase subunit D (sdhD, frdD, K18859), succinate dehydrogenase subunit D (sdhD, frdD, K18860), succinate dehydrogenase (ubiquinone) subunit 4 (SDH4, K25801). Genes: human SDHA, SDHB, SDHC, SDHD; budding yeast SDH9, SDH1, SDH2, SDH3, SHH3, SDH4, SHH4; Arabidopsis SDH1-2, SDH1-1, SDH2-1, SDH2-2, SDH2-3, SDH3-2, SDH3-1, SDH4; E. coli sdhA, sdhB, sdhC, sdhD, frdA, frdB, frdC, frdD.
Step 9: Fumarate => (S)-Malate. (S)-Malate <=> Fumarate + H2O (R01082, EC 4.2.1.2); catalysed by fumarate hydratase, class I (fumA, fumB, K01676), fumarate hydratase subunit alpha (fumA, K01677), fumarate hydratase subunit beta (fumB, K01678), fumarate hydratase, class II (fumC, FH, K01679). Genes: human FH; budding yeast FUM1; Arabidopsis FUM1, FUM2; E. coli fumA, fumB, fumC.
Step 10: (S)-Malate => Oxaloacetate. (S)-Malate + NAD+ <=> Oxaloacetate + NADH + H+ (R00342, EC 1.1.1.299, 1.1.1.37); catalysed by malate dehydrogenase (mdh, K00024), malate dehydrogenase (MDH1, K00025), malate dehydrogenase (MDH2, K00026). Genes: human MDH1, MDH2; budding yeast MDH3, MDH1, MDH2; Arabidopsis c-NAD-MDH1, c-NAD-MDH2, c-NAD-MDH3, mMDH1, PMDH1, mMDH2, MDH, PMDH2; E. coli mdh. Alternatively: (S)-Malate + Quinone <=> Oxaloacetate + Hydroquinone (R00361, EC 1.1.5.4); catalysed by malate dehydrogenase (quinone) (mqo, K00116). Genes: E. coli mqo.

[Required orthologs, block by block]
Step 1: citrate synthase (CS, gltA, K01647) or citrate (Re)-synthase (K05942) or 2-methylcitrate synthase (prpC, K01659)
Step 2: aconitate hydratase (ACO, K01681) or aconitate hydratase A / 2-methylisocitrate dehydratase (acnA, K27802) or aconitate hydratase 2 / 2-methylisocitrate dehydratase (acnB, K01682)
Step 3: isocitrate dehydrogenase (IDH1, IDH2, K00031) or isocitrate dehydrogenase (NAD+) (IDH3, K00030)
Step 4: [complex of [[complex of 2-oxoglutarate dehydrogenase E1 component (OGDH, sucA, K00164) + 2-oxoglutarate dehydrogenase E2 component (dihydrolipoamide succinyltransferase) (DLST, sucB, K00658)] or multifunctional 2-oxoglutarate metabolism enzyme (kgd, K01616)] + dihydrolipoyl dehydrogenase (DLD, lpd, K00382)] or [complex of 2-oxoglutarate/2-oxoacid ferredoxin oxidoreductase subunit alpha (korA, oorA, K00174) + 2-oxoglutarate/2-oxoacid ferredoxin oxidoreductase subunit beta (korB, oorB, K00175) + optionally 2-oxoglutarate ferredoxin oxidoreductase subunit gamma (korC, oorC, K00177) + optionally 2-oxoglutarate ferredoxin oxidoreductase subunit delta (korD, oorD, K00176)]
Step 5: [complex of succinyl-CoA synthetase alpha subunit (sucD, K01902) + succinyl-CoA synthetase beta subunit (sucC, K01903)] or [complex of succinyl-CoA synthetase alpha subunit (LSC1, K01899) + succinyl-CoA synthetase beta subunit (LSC2, K01900)] or succinyl-CoA:acetate CoA-transferase (aarC, cat1, K18118)
Step 6: [complex of succinate dehydrogenase (ubiquinone) flavoprotein subunit (SDHA, SDH1, K00234) + succinate dehydrogenase (ubiquinone) iron-sulfur subunit (SDHB, SDH2, K00235) + succinate dehydrogenase (ubiquinone) cytochrome b560 subunit (SDHC, SDH3, K00236) + [succinate dehydrogenase (ubiquinone) membrane anchor subunit (SDHD, SDH4, K00237) or succinate dehydrogenase (ubiquinone) subunit 4 (SDH4, K25801)]] or [complex of succinate dehydrogenase flavoprotein subunit (sdhA, frdA, K00239) + succinate dehydrogenase iron-sulfur subunit (sdhB, frdB, K00240) + succinate dehydrogenase cytochrome b subunit (sdhC, frdC, K00241) + optionally [succinate dehydrogenase membrane anchor subunit (sdhD, frdD, K00242) or succinate dehydrogenase subunit D (sdhD, frdD, K18859) or succinate dehydrogenase subunit D (sdhD, frdD, K18860)]] or [complex of succinate dehydrogenase flavoprotein subunit (frdA, K00244) + succinate dehydrogenase iron-sulfur subunit (frdB, K00245) + succinate dehydrogenase subunit C (frdC, K00246) + optionally succinate dehydrogenase subunit D (frdD, K00247)]
Step 7: fumarate hydratase, class I (fumA, fumB, K01676) or fumarate hydratase, class II (fumC, FH, K01679) or [complex of fumarate hydratase subunit alpha (fumA, K01677) + fumarate hydratase subunit beta (fumB, K01678)]
Step 8: malate dehydrogenase (MDH2, K00026) or malate dehydrogenase (MDH1, K00025) or malate dehydrogenase (mdh, K00024) or malate dehydrogenase (quinone) (mqo, K00116)

[Logical definition]
(K01647,K05942,K01659) (K01681,K27802,K01682) (K00031,K00030) ((K00164+K00658,K01616)+K00382,K00174+K00175-K00177-K00176) (K01902+K01903,K01899+K01900,K18118) (K00234+K00235+K00236+(K00237,K25801),K00239+K00240+K00241-(K00242,K18859,K18860),K00244+K00245+K00246-K00247) (K01676,K01679,K01677+K01678) (K00026,K00025,K00024,K00116)

The module described above: Citrate cycle (TCA cycle, Krebs cycle)
KEGG module M00009
Class: Pathway modules > Carbohydrate metabolism > Central carbohydrate metabolism

[Pathways]
  Citrate cycle (TCA cycle) (map00020)
  Metabolic pathways (map01100)
  Carbon metabolism (map01200)
